dideacetyl astellolide A + acetyl-CoA = 14-deacetyl astellolide A + CoA
Rhea reaction RHEA:81075

Left side:
- dideacetyl astellolide A: CHEBI:231786; formula C22H26O6, charge 0; SMILES C[C@]1(CO)CCC[C@]2(CO)C3=C(C[C@@H](OC(=O)c4ccccc4)[C@@H]12)C(=O)OC3
- acetyl-CoA [acetyl-CoA(4−)]: CHEBI:57288; formula C23H34N7O17P3S, charge -4; SMILES CC(=O)SCCNC(=O)CCNC(=O)[C@H](O)C(C)(C)COP(=O)([O-])OP(=O)([O-])OC[C@H]1O[C@@H](n2cnc3c(N)ncnc32)[C@H](O)[C@@H]1OP(=O)([O-])[O-]
Right side:
- 14-deacetyl astellolide A: CHEBI:149667; formula C24H28O7, charge 0; SMILES CC(=O)OC[C@]12CCC[C@](C)(CO)[C@@H]1[C@H](OC(=O)c1ccccc1)CC1=C2COC1=O
- CoA [coenzyme A(4−)]: CHEBI:57287; formula C21H32N7O16P3S, charge -4; SMILES CC(C)(COP(=O)([O-])OP(=O)([O-])OC[C@H]1O[C@@H](n2cnc3c(N)ncnc32)[C@H](O)[C@@H]1OP(=O)([O-])[O-])[C@@H](O)C(=O)NCCC(=O)NCCS
Reaction SMILES (left to right): [H][C@@]12[C@H](OC(=O)C3=CC=CC=C3)CC3=C(COC3=O)[C@@]1(CO)CCC[C@]2(C)CO.CC(=O)SCCNC(=O)CCNC(=O)[C@H](O)C(C)(C)COP(=O)([O-])OP(=O)([O-])OC[C@H]1O[C@@H](N2C=NC3=C2N=CN=C3N)[C@H](O)[C@@H]1OP(=O)([O-])[O-]>>[H][C@@]12[C@H](OC(=O)C3=CC=CC=C3)CC3=C(COC3=O)[C@@]1(COC(C)=O)CCC[C@]2(C)CO.CC(C)(COP(=O)([O-])OP(=O)([O-])OC[C@H]1O[C@@H](N2C=NC3=C2N=CN=C3N)[C@H](O)[C@@H]1OP(=O)([O-])[O-])[C@@H](O)C(=O)NCCC(=O)NCCS
Status: approved, chemically balanced.

Enzymes curated in Swiss-Prot (1 proteins, 1 organisms):
- Aspergillus oryzae (strain ATCC 42149 / RIB 40) (Yellow koji mold): astGA, O-acetyltransferase astG (Q2UEK8; physiological direction left-to-right; experimental; PMID:27628599)

Literature: PMID:27628599
